# mgtS

Organism: Escherichia coli K-12 MG1655
Source: RegulonDB 14.5
Location: 1622646-1622741, forward strand
Promoter sequences: the transcription start is the capital letter

Genes in order:
1. mgtS (b4599): small protein MgtS

Transcription units:
- mgtS, from promoter mgtSp (sigma70), start -58 from mgtS, sequence gaacacaataaagatttaattcagccttcgtttaggttacctctgctaatatctttctcaTtgagatgaaaattaaggtaa; activated by PhoP-phosphorylated; ends at a mapped terminator. Strong evidence, PMID 19889087.
